mastoparan
Sus scrofa, Comparative Toxicogenomics Database, MeSH C037500

Mastoparan results in increased expression of mRNA:
- SELE (PMID 10769290)
